# Ncf1, neutrophil cytosolic factor 1 (Mus musculus)

Lipid-related gene in the LIPID MAPS Proteome Database (LMP001384). Gene ID 17969. UniProt Q3UBI5.

Synonyms: NCF-47K; NOXO2; Ncf-1; p47-phox; p47; p47phox
Map Location: 5 G2 5 74.47 cM
Function: NCF2, NCF1, and a membrane bound cytochrome b558 are required for activation of the latent NADPH oxidase (necessary for superoxide production). {ECO:0000269 PubMed:9490028}.
Ptm: Phosphorylated by PRKCD; phosphorylation induces activation of NCF1 and NADPH oxidase activity. {ECO:0000250}.
Similarity: Contains 1 PX (phox homology) domain. {ECO:0000255 PROSITE-ProRule:PRU00147}.
Similarity: Contains 2 SH3 domains
Similarity: Contains 2 SH3 domains. {ECO:0000255 PROSITE- ProRule:PRU00192}.
Subcellular Location: Cytoplasm, cytosol {ECO:0000250}. Membrane {ECO:0000250}; Peripheral membrane protein {ECO:0000250}; Cytoplasmic side {ECO:0000250}.
Subunit: Component of an NADPH oxidase complex composed of a heterodimer formed by the membrane proteins CYBA and CYBB and the cytosolic subunits NCF1, NCF2 and NCF4. Interacts (via C-terminus) with NCF2 (via the C-terminal SH3 domain). Interacts with NCF4. Interacts with CYBB. Interacts (via the second SH3 domain) with CYBA. Interacts with NOXA1. Interacts with ADAM15. Interacts with TRAF4. Interacts with FASLG (By similarity). {ECO:0000250}.
KEGG pathways: Chemokine signaling pathway; Fc gamma R-mediated phagocytosis; Leishmaniasis; Leukocyte transendothelial migration; Osteoclast differentiation; Phagosome
Reactome pathways: Adaptive Immune System; Antigen processing-Cross presentation; Class I MHC mediated antigen processing & presentation; Cross-presentation of particulate exogenous antigens (phagosomes); Disease; Immune System; Latent infection of Homo sapiens with Mycobacterium tuberculosis; Phagosomal maturation (early endosomal stage); Signaling by VEGF; Signal Transduction; VEGFA-VEGFR2 Pathway
GO function: phosphatidylinositol-3,4-bisphosphate binding (ISS); phosphatidylinositol binding (ISS); superoxide-generating NADPH oxidase activity (IDA)
GO process: cell proliferation (IMP); cellular defense response (IMP); defense response to bacterium (IMP); defense response to fungus (IMP); defense response to Gram-positive bacterium (IMP); hydrogen peroxide biosynthetic process (IMP); inflammatory response (IMP); leukocyte mediated cytotoxicity (IMP); leukotriene metabolic process (IMP); NADP catabolic process (ISA); negative regulation of smooth muscle contraction (IMP); neutrophil mediated killing of fungus (IMP); neutrophil mediated killing of gram-positive bacterium (IMP); oxidation-reduction process (IDA); protein targeting to membrane (ISS); respiratory burst (IMP); respiratory burst involved in defense response (IMP); response to bacterium (IMP); response to yeast (IMP); superoxide anion generation (IMP)
GO component: cytoplasm (IDA); cytosol (ISA); extrinsic component of membrane (ISS); NADPH oxidase complex (ISS)
Domains: NADPH oxidase subunit p47Phox, C-terminal; Neutrophil cytosol factor 1; Phox homologous domain; SH3_domain